Organism: Streptococcus dysgalactiae subsp. equisimilis GGS_124
Source: RegPrecise 3
Regulator type: RNA regulatory element
Size: 2 genes in 1 operons
Method: comparative genomics reconstruction; positions are relative to the first gene's start codon

Regulated operons:
- COG4894-alaS. Element: TAATTTAGTTAAGAA... at -216 (score 49.8). Genes: COG4894 (SDEG_1431): hypothetical protein; alaS (SDEG_1430): Alanyl-tRNA synthetase (EC 6.1.1.7).

Regulon: T-box(Ala) regulon
Biological process: Amino acid metabolism
Effector: Ala-tRNA
Regulator family: RF00230
Regulog: T-box(Ala) - Streptococcaceae
